# ONECUT1 (one cut homeobox 1)

Organism: Homo sapiens
Source: CollecTRI
Content: signed transcription factor to target gene interactions collected from curated and text-mined resources

Activated targets (6):
- SERPINA10 (serpin family A member 10): ExTRI, GEREDB; PMID 17526725
- SLC2A2 (solute carrier family 2 member 2): ExTRI, NTNU curated; PMID 11915024, 16055718
- PROC (protein C, inactivator of coagulation factors Va and VIIIa): TRRUST; PMID 9553065
- SERPINA6 (serpin family A member 6): ExTRI, GEREDB; PMID 17526725
- NEUROG3 (neurogenin 3): ExTRI, NTNU curated; PMID 10825208, 21786021, 22820919
- TTR (transthyretin): ExTRI, NTNU curated; PMID 17223534, 20735474, 8887657

Repressed targets (3):
- CCN2 (cellular communication network factor 2): ExTRI, NTNU curated; PMID 19766716
- NUPR1 (nuclear protein 1, transcriptional regulator): ExTRI, NTNU curated; PMID 19766716
- MMP7 (matrix metallopeptidase 7): ExTRI, NTNU curated; PMID 19766716

Targets with no sign in the literature, counted as activated by default (28):
- ABCC2 (ATP binding cassette subfamily C member 2): ExTRI; PMID 19010343
- AFP (alpha fetoprotein): ExTRI, GEREDB; PMID 12379144
- ALB (albumin): ExTRI; PMID 18511741
- CCND1 (cyclin D1): ExTRI, NTNU curated; PMID 16618419
- CREBBP (CREB binding lysine acetyltransferase): ExTRI; PMID 15304484
- CYP3A4 (cytochrome P450 family 3 subfamily A member 4): ExTRI; PMID 23291635
- CYP51A1 (cytochrome P450 family 51 subfamily A member 1): ExTRI; PMID 20967225
- FOXA1 (forkhead box A1): GEREDB; PMID 15562441
- FOXA2 (forkhead box A2): ExTRI; PMID 10674400, 12509444, 9441664, 9774514
- G6PC1 (glucose-6-phosphatase catalytic subunit 1): ExTRI; PMID 18459945
- GCK (glucokinase): ExTRI; PMID 12189444
- GH1 (growth hormone 1): ExTRI; PMID 10803577
- HNF1B (HNF1 homeobox B): ExTRI; PMID 11934848
- HNF4A (hepatocyte nuclear factor 4 alpha): ExTRI; PMID 10674400, 11585914, 18058600
- hsa-miR-122-5p: ExTRI; PMID 21920465
- HSPH1 (heat shock protein family H (Hsp110) member 1): ExTRI; PMID 20967225
- INS (insulin): GEREDB; PMID 12687336
- MAFA (MAF bZIP transcription factor A): ExTRI; PMID 23775071
- MITF (melanocyte inducing transcription factor): TRRUST; PMID 11478782
- ONECUT1 (one cut homeobox 1): ExTRI, NTNU curated; PMID 12029624, 12509444, 15381696, 16618419
- ONECUT3 (one cut homeobox 3): ExTRI, GEREDB; PMID 15381696, 18095340
- PCK1 (phosphoenolpyruvate carboxykinase 1): ExTRI; PMID 18459945
- PDX1 (pancreatic and duodenal homeobox 1): ExTRI; PMID 12781686
- S100A8 (S100 calcium binding protein A8): ExTRI; PMID 19766716
- SERPINA1 (serpin family A member 1): ExTRI; PMID 17526725
- SI (sucrase-isomaltase): ExTRI, NTNU curated; PMID 8887657
- TBP (TATA-box binding protein): ExTRI; PMID 16980607
- TGFA (transforming growth factor alpha): NTNU curated; PMID 16618419
